Immune Response in Adipocytes and Their Susceptibility to Infection: A Possible Relationship with Infectobesity
The Immune Response in Adipocytes and Their Susceptibility to Infection: A Possible Relationship with Infectobesity. Orestes López-Ortega, et al. Int J Mol Sci. 2022 Jun;23(11):6154. PMC9181511, F1

Environment state and adipocyte’s changes in normal vs. obese conditions. (A) In normal conditions in the adipose tissue (AT), M2 macrophages are distributed evenly throughout the tissue. Lean AT also contains CD4+ T cells—TH2 and Treg cells—and preadipocytes that contribute to the anti-inflammatory and insulin-sensitive state. As a result, adipokines such as adiponectin are increased, whereas leptin content is decreased. In adipocytes, the regulation of differentiation and proliferation occurs by activating the insulin receptor (IR), which also controls the incorporation of glucose. Moreover, IR regulates the activation of AMPK in an energy state-dependent manner, promoting β-oxidation and adiponectin expression, resulting in the control of inflammation. (B) In obese AT, specific immune cells such as macrophages increase their number by local proliferation and contribute to secreting pro-inflammatory cytokines and ROS. In addition, the content of other immune cells also changes with an increase in Neutrophils, CD4+ Th1, and CD8+ T cell numbers, a reduction in Treg cell as well as an increase in the number of preadipocytes. As a result, the production of pro-inflammatory adipokines such as TNF-α, IL-6, IL-1β, and MCP1 increases; consequently, there is an increased immune cell infiltration and a polarization of the phenotype. Furthermore, in adipocytes, the augmented inflammatory state disrupts the regulation of signaling pathways such as JNK-ERK, which involves the inhibition of the IR by PTPB1, the up-regulation of PPAR-γ, and the synthesis of lipids as well as of the inflammatory NFkB pathway, which is also enhanced by overexpressed Leptin in an obese condition.
